Response to hypoxia enabled by foxo4 Drer
GO-CAM causal activity model. Organism: Danio rerio.
Gene products: foxo4

Activities:
1. activity of foxo4 [mutant phenotype: PMID 37240290]
   is causally upstream of or within response to hypoxia [mutant phenotype: PMID 37240290]

2. activity of foxo4 [mutant phenotype: PMID 37240290]
   is causally upstream of or within intracellular oxygen homeostasis [mutant phenotype: PMID 37240290]